Organism: Homo sapiens

Regulation collected from pathway and interaction resources:
1. DLG4 (MAGUK scaffold protein DLG4) activates [this gene product] [CA1, Cui2007, HINT, HPRD, Lit-BM-17, Wang; PMID 9786987, 11925566]
2. ATM (Serine-protein kinase ATM) acts on [this gene product] [SPIKE; PMID 17525332]
3. DYRK1A (Dual specificity tyrosine-phosphorylation-regulated kinase 1A) activates [this gene product] [SIGNOR; PMID 22514676]
4. Signalling regulators without a cited paper, each acts on [this gene product]: MAPK1 [iPTMnet]
5. AR (Androgen receptor) regulates transcription of [this gene product] [HTRIdb; PMID 20610535]
6. RFX1 (MHC class II regulatory factor RFX1) represses transcription of [this gene product] [ExTRI, NTNU.Curated, TRRUST, DoRothEA confidence D; PMID 12411430]
7. RFX3 (Transcription factor RFX3) represses transcription of [this gene product] [TRRUST, DoRothEA confidence D; PMID 12411430]
8. hsa-miR-338 targets the mRNA of [this gene product] [miRTarBase; PMID 18684991]
9. Binding partners, no direction known: CACNB4 [HPRD, SPIKE; PMID 16525042, 17145710]; DISC1 [HPRD, Lit-BM-17, SPIKE; PMID 12812986, 17145710]; GRB2 [SPIKE; PMID 20936779]; MAP1LC3A [HPRD, SPIKE; PMID 2470876, 7908909, 20562859]; MAP1LC3B [HINT, SPIKE; PMID 18083104, 20562859, 35271311]; RHOB [HINT, InnateDB, SPIKE; PMID 18056259, 19637314]; TUBB [Cui2007, HPRD, Wang; PMID 11278895]

Intercellular roles and location: intracellular, transmembrane

Target: MAP1A
Identifier: P78559
Protein name: Microtubule-associated protein 1A